Protein: Nf2 (neurofibromin 2)
Species: Mus musculus
Database: PhosphoSitePlus regulatory sites
Protein type: Cytoskeletal; Motility/polarity/chemotaxis; Tumor suppressor
UniProt: P46662

Modified sites with a known effect (2):
- S10 phosphorylation: GAIASRMsFSSLKRK | function: protein degradation; protein stabilization | process: cytoskeletal reorganization; signaling pathway regulation | note: induces MDM2 stabilization and PSD95 degradation; regulates the NF2-PAK1-NF-?B-COX-2-PTGES2 signaling pathway | PMID 33414453; 37118736
- S518 phosphorylation: DTDMKRLsMEIEKEK | domain ERM_C | process: cytoskeletal reorganization; cell growth, altered | note: neurite outgrowth | PMID 20668201
